ANO4: pathway-derived functional interactions
Reactome functional interaction network. Organism: Homo sapiens.

ANO4 acts on [activation] TMPRSS2.
ANO4 is acted on by [activation] CLCA1, CLCA2, CLCA4.